Type: protein
Organism: Homo sapiens

Curated causal relations that act on it:
1. BCAR1 (Breast cancer anti-estrogen resistance protein 1) up-regulates the activity of [this protein] by binding.
  Evidence (PMID 30422386; Mus musculus, MEF cell): Taken together, the data suggest that p130Cas expression induces [this protein] activation and this activation is independent of p130Cas–[this protein] interaction.

Regulated entity: PKN3
Identifier: Q6P5Z2
Protein name: Serine/threonine-protein kinase N3